HCMV miRNA-mediated regulation of TGFB production and signaling during viral latency and reactivation in CD34+ HPCs
Human Cytomegalovirus miRNAs Regulate TGF-β to Mediate Myelosuppression while Maintaining Viral Latency in CD34+ Hematopoietic Progenitor Cells. Meaghan H. Hancock, et al. Cell Host Microbe. ;27(1):104-114.e4. PMC6952548, F7

Latent infection of CD34+ HPCs results in the expression of HCMV miR-US5-2 which directly targets the TGF-β transcriptional repressor NAB1 resulting in increased production and secretion of TGF-β. Secreted TGF-β acts on neighboring uninfected cells to mediate myelosuppression. Infected cells additionally express miR-UL22A which directly targets SMAD3 to block signaling through the TGF-β pathway which is required for efficient latency establishment and genome maintenance.

Automatic matches of the figure's words to Homo sapiens gene names (unchecked): CD34, NAB1, EGR1, HDAC2, NIN
